Possible Homo sapiens genes, matched automatically to the figure's text: CASP3, BCL2, BAX, BID

Caption: Overall regulatory networks of miRNAs, circRNAs and mRNAs. (a) CircRNA-miRNA-mRNA interactions are potentially associated with the pathological process of AIS. ceRNA network prediction tools showed that some significant circRNA-miRNA-mRNA pairs may be involved in AIS associated with apoptotic pathways; these molecules included hsa_circ_0005548, hsa_circ_0000607 and hsa_circ_0020028, 101 miRNAs, and five mRNAs (Bax, Bcl2, Bcl2l2, BID, and Casp3). In the figure, blue circles represent miRNAs, red diamonds represent circRNAs and green rectangles represent mRNAs. (b) The possible binding miRNAs and mRNAs in hsa_circ_0000607-related AIS. One direct target of miR-337-3p was Bcl2, and hsa_circ_0000607 may potentially bind to hsa-miR-337-3p. Pathway analysis based on the hsa_circ_0000607/hs-miR-337-3p/Bcl2 network. The bioinformatic prediction of hsa_circ_0000607 target genes associated with AIS and apoptosis pathways and the miRNA-targeted mRNAs were predicted via TargetScan, miRanda and starBase.
Paper: Expression profile and bioinformatics analysis of circular RNAs in acute ischemic stroke in a South Chinese Han population. Shenghua Li, et al. Sci Rep. 2020;10:10138. PMC7311391, Figure 6
Pathway figure: Overall regulatory networks of miRNAs, circRNAs and mRNAs
